A biosynthetic gene cluster
Organism: Pseudomonas fluorescens Pf0-1 (NCBI taxon 205922)
Biosynthetic class: NRPS, Type I (release by macrolactonization)
Locus: CP000094.2, positions 2495895-2538708. Evidence linking the locus to the compound: Knock-out studies; Gene expression correlated with compound production
Annotation: completeness complete, quality questionable.

Genes, in cluster order
- Pfl01_2210 (ABA73953.1; 264 aa, - strand): putative LuxR-family regulatory protein. role: regulation
- gamA (Pfl01_2211, ABA73954.1; 2136 aa, + strand): putative non-ribosomal peptide synthetase. role: scaffold biosynthesis (shown by knock-out); domain order Condensation_Starter - AMP-binding - PCP - Condensation_Dual - AMP-binding - PCP
- gamB (Pfl01_2212, ABA73955.1; 5422 aa, + strand): putative non-ribosomal peptide synthetase. role: scaffold biosynthesis; domain order Condensation_Dual - AMP-binding - PCP - Condensation_Dual - AMP-binding - PCP - Condensation_Dual - AMP-binding - PCP - Condensation_Dual - AMP-binding - PCP - Condensation_Dual - AMP-binding - PCP
- gamC (Pfl01_2213, ABA73956.1; 4882 aa, + strand): putative non-ribosomal peptide synthetase. role: scaffold biosynthesis; domain order Condensation_Dual - AMP-binding - PCP - Condensation_LCL - AMP-binding - PCP - Condensation_LCL - AMP-binding - PCP - Condensation_Dual - AMP-binding - PCP - Thioesterase - Thioesterase
- Pfl01_2214 (ABA73957.1; 382 aa, + strand): putative drug-efflux protein. role: transport
- Pfl01_2215 (ABA73958.1; 651 aa, + strand): macrolide-specific ABC-type efflux carrier. role: transport
- Pfl01_2216 (ABA73959.1; 259 aa, - strand): putative LuxR-family regulatory protein. role: regulation

Assembly line
Module 1 on gamA (NRPS type1): condensation (Starter) - adenylation selecting leucine [Structure-based inference] - epimerase
Module 2 on gamA (NRPS type1): condensation (Dual) - adenylation selecting aspartic acid [Structure-based inference] - epimerase
Module 3 on gamB (NRPS type1): condensation (Dual) - adenylation selecting glutamine [Structure-based inference] - epimerase
Module 4 on gamB (NRPS type1): condensation (Dual) - adenylation selecting isoleucine [Structure-based inference] - epimerase
Module 5 on gamB (NRPS type1): condensation (Dual) - adenylation selecting leucine [Structure-based inference] - epimerase
Module 6 on gamB (NRPS type1): condensation (Dual) - adenylation selecting glutamine [Structure-based inference] - epimerase
Module 7 on gamB (NRPS type1): condensation (Dual) - adenylation selecting serine [Structure-based inference] - epimerase
Module 8 on gamC (NRPS type1): condensation (Dual) - adenylation selecting leucine [Structure-based inference]
Module 9 on gamC (NRPS type1): condensation (LCL) - adenylation selecting leucine [Structure-based inference]
Module 10 on gamC (NRPS type1): condensation (LCL) - adenylation selecting serine [Structure-based inference] - epimerase
Module 11 on gamC (NRPS type1): condensation (Dual) - adenylation selecting isoleucine [Structure-based inference]

References: PMID 30666877

This cluster makes gacamide A (MIBiG BGC0001842).

Compounds
- gacamide A: C66H115N13O19, 1393.8432 Da; SMILES CCCCCCC[C@@H](O)CC(N[C@H](CC(C)C)C(N[C@H](CC(O)=O)C(N[C@@H](C(N[C@@H]([C@H](C)CC)C(N[C@@H](C(N[C@H](CCC(N)=O)C(N[C@@H](C(N[C@H]1CC(C)C)=O)COC([C@H]([C@H](CC)C)NC([C@@H](CO)NC([C@H](CC(C)C)NC1=O)=O)=O)=O)=O)=O)CC(C)C)=O)=O)CCC(N)=O)=O)=O)=O; bioactivity: antibacterial, surfactant; structure evidence: NMR; Mass spectrometry